CERK (Homo sapiens): relations recorded in HumanCyc
These relations were computed from reaction records, so a cited paper may support only one of the underlying steps.

CERK catalyses a step that follows the step catalysed by CERS1 [PMID 9872981]; ENPP7 [PMID 9520418, 10823942, 11956206, 12566438, 12885774, 15458386 and 2 more]; SMPD1; SMPD2 [PMID 9520418, 10823942, 11956206, 12566438, 12885774, 15458386 and 2 more]; SMPD3 [PMID 9520418, 10823942, 11956206, 12566438, 12885774, 15458386 and 2 more]; SMPD4 [PMID 16517606].
CERK controls consumption of N-acylsphinganine; ceramide [PMID 16269826].
CERK controls production of N-acylsphingosine 1-phosphate [PMID 11956206, 21111813, 29269995].